(3R)-hydroxy-(19Z,22Z,25Z,28Z,31Z)-tetratriacontapentaenoyl-CoA (cpd40739) in ModelSEED biochemistry

formula C55H88N7O18P3S, charge -4; SMILES CC/C=C\C/C=C\C/C=C\C/C=C\C/C=C\CCCCCCCCCCCCCCC[C@@H](O)CC(=O)SCCNC(=O)CCNC(=O)[C@H](O)C(C)(C)COP(=O)([O-])OP(=O)([O-])OC[C@H]1O[C@@H](n2cnc3c(N)ncnc32)[C@H](O)[C@@H]1OP(=O)([O-])[O-]; InChIKey IGBKAKZHTGQNCW-QPNOSJOJSA-J

Synonyms: (3R,19Z,22Z,25Z,28Z,31Z)-3-hydroxytetratriacontapentaenoyl-coenzyme A(4-); (R)-3-OH-C34:5(omega-3)-CoA(4-); (R)-3-hydroxy-(19Z,22Z,25Z,28Z,31Z)-tetratriacontapentaenoyl-CoA(4-); (R)-3-hydroxy-(19Z,22Z,25Z,28Z,31Z)-tetratriacontapentaenoyl-coenzyme A(4-); 3'-phosphonatoadenosine 5'-{3-[(3R)-3-hydroxy-4-({3-[(2-{[(3R,19Z,22Z,25Z,28Z,31Z)-3-hydroxytetratriaconta-19,22,25,28,31-pentaenoyl]sulfanyl}ethyl)amino]-3-oxopropyl}amino)-2,2-dimethyl-4-oxobutyl] diphosphate}; D-3-hydroxy-(19Z,22Z,25Z,28Z,31Z)-tetratriacontapentaenoyl-CoA(4-)

ChEBI 76475

Formed in:
- NADPH + H+ + 3-oxo-(19Z,22Z,25Z,28Z,31Z)-tetratriacontapentaenoyl-CoA <=> NADP + (3R)-hydroxy-(19Z,22Z,25Z,28Z,31Z)-tetratriacontapentaenoyl-CoA (rxn51003)
Consumed in:
- (3R)-hydroxy-(19Z,22Z,25Z,28Z,31Z)-tetratriacontapentaenoyl-CoA <=> H2O + (2E,19Z,22Z,25Z,28Z,31Z)-tetratriacontahexaenoyl-CoA (rxn51004)